jasmonoyl-amino acid conjugates biosynthesis II

Source: MetaCyc pathway diagram

Identifier: PWY-6233

Processes:
1. a jasmonate + ATP + val => AMP + a jasmonoyl-L-valine + H+ + diphosphate
   catalysed by: jasmonoyl-amino acid synthetase
2. a jasmonate + leu + ATP => a jasmonoyl-L-leucine + AMP + diphosphate + H+
   catalysed by: jasmonoyl-amino acid synthetase
3. ile + a jasmonate + ATP => a jasmonoyl-L-isoleucine + AMP + diphosphate + H+
   catalysed by: jasmonoyl-amino acid synthetase [cytoplasm]; jasmonoyl-amino acid synthetase
4. a jasmonate + ATP + gln => AMP + a jasmonoyl-glutamine + diphosphate + H+
